hjv (ZFIN:ZDB-GENE-030131-651)
GO-CAM causal activity model. Organism: Danio rerio.

Annotated activities:
- hjv acts causally upstream of or within somite development [mutant phenotype: PMID 21283739]
- hjv acts causally upstream of or within notochord development [mutant phenotype: PMID 21283739]
Other statements:
- hjv (located in plasma membrane) [sequence similarity: PMID 14985445]